Type: phenotype
Organism: Homo sapiens

Curated causal relations that act on it:
1. EEF2 (Elongation factor 2) up-regulates [this phenotype] (indirect).
  Evidence (PMID 30082469; Homo sapiens): … several key regulators of nervous system translation, including eukaryotic initiation factor 2α (eIF2α), the mechanistic (or mammalian) target of rapamycin complex 1 (mTORC1), and the eukaryotic elongation factor 2 (eEF2). These pathways regulate the overall rate of protein synthesis in neurons and have selective effects on the translation of specific messenger RNAs (mRNAs
2. EIF4E (Eukaryotic translation initiation factor 4E) up-regulates [this phenotype] (indirect).
  Evidence (PMID 30459806; Homo sapiens): The mRNA cap-binding protein, eukaryotic translation initiation factor 4E (eIF4E), is involved in the recruitment of the ribosome to the mRNA cap structure, playing a central role in the regulation of translation initiation
3. RPS6K (protein family: RPS6KA5, RPS6KA4, RPS6KA3, RPS6KA2, RPS6KA1) up-regulates [this phenotype] (indirect).
  Evidence (PMID 17360704; Homo sapiens): Mutation of rpS6 at Ser(235/236) reveals that phosphorylation of these sites promotes its recruitment to the 7-methylguanosine cap complex, suggesting that Ras/ERK signaling regulates assembly of the translation preinitiation complex. These data demonstrate that RSK provides an mTOR-independent pathway linking the Ras/ERK signaling cascade to the translational machinery.
4. RPS6KA1 (Ribosomal protein S6 kinase alpha-1) up-regulates [this phenotype] (indirect).
  Evidence (PMID 17360704; Homo sapiens): Mutation of rpS6 at Ser(235/236) reveals that phosphorylation of these sites promotes its recruitment to the 7-methylguanosine cap complex, suggesting that Ras/ERK signaling regulates assembly of the translation preinitiation complex. These data demonstrate that RSK provides an mTOR-independent pathway linking the Ras/ERK signaling cascade to the translational machinery.
5. eIF4F_complex (complex: EIF4E, EIF4G1, EIF4A2) up-regulates [this phenotype] (indirect).
  Evidence (PMID 30459806; Homo sapiens): The mRNA cap-binding protein, eukaryotic translation initiation factor 4E (eIF4E), is involved in the recruitment of the ribosome to the mRNA cap structure, playing a central role in the regulation of translation initiation

Regulated entity: Translational_regulation
Identifier: SIGNOR-PH202